Udifitimod hydrochloride (USAN)
KEGG drug D12377

Properties
Formula: C25H33NO2. HCl
Exact mass: 415.2278
Mol weight: 415.99

Efficacy
Autoimmune disease treatment, Sphingosine 1-phosphate receptor modulator

Targets
S1PR1

Pathways of the targets
Sphingolipid signaling pathway (hsa04071)
Neuroactive ligand-receptor interaction (hsa04080)

Classification
Target-based classification of drugs > G Protein-coupled receptors > Rhodopsin family > Sphingolipid > S1PR1

Comment
Autoimmune disorders including atopic dermatitis, inflammatory bowel disease, rheumatoid arthritis, multiple sclerosis
Chemical structure group: DG03227

Cross-references
CAS: 2552370-62-2
PubChem: 497620790
